MNXR191402: reaction in the MetaNetX namespace

Reaction: abieta-8,11,13-triene = miltiradiene
Not balanced or not checked.
Compounds:
- abieta-8,11,13-triene (MNXM11312; chebi:86062), C20H30, charge 0, SMILES CC(C)C1=CC=C2C(=C1)CC[C@H]1C(C)(C)CCC[C@]21C
- miltiradiene (MNXM97168; chebi:65037), C20H32, charge 0, SMILES CC(C)C1=CCC2=C(CC[C@H]3C(C)(C)CCC[C@]23C)C1

The same reaction in each source database:
- KEGG R10727: Miltiradiene <=> Abieta-8,11,13-triene
